Adapalene
Homo sapiens, Comparative Toxicogenomics Database, MeSH D000068816

Adapalene results in decreased expression of protein:
- IL10, TLR2 (PMID 17518990)

Adapalene results in increased expression of protein:
- CD1D (PMID 17518990)

Adapalene results in increased expression of mRNA:
- CRABP2 (PMID 8396608)

Interactions in context:
- RARG protein affects the susceptibility to Adapalene (PMID 9990413)
- Adapalene inhibits the reaction [SLC22A2 protein results in increased uptake of 4-(4-dimethylaminostyryl)-1-methylpyridinium] (PMID 21599003)
